Pyridostigmine Bromide
Electrophorus electricus, Comparative Toxicogenomics Database, MeSH D011729

Interactions in context:
- [Ibuprofen binds to Pyridostigmine Bromide analog] which results in decreased activity of ACHE protein (PMID 21319177)
- [Indomethacin binds to Pyridostigmine Bromide analog] which results in decreased activity of ACHE protein (PMID 21319177)
